Organism: Homo sapiens

Regulation collected from pathway and interaction resources:
- Binding partners, no direction known: AIDA [HuRI, IntAct; PMID 25416956, 32296183]; ATOX1 [HuRI, InnateDB, IntAct; PMID 25416956, 32296183]; [this gene product] [HuRI, IntAct; PMID 25416956, 32296183]; FAM118B [HuRI, IntAct; PMID 25416956, 32296183]; WDR4 [HuRI, IntAct; PMID 25416956, 31515488, 32296183]

Intercellular roles and location: intracellular, transmembrane

Target: FAM118A
Identifier: Q9NWS6
Protein name: SIR2 antiphage-like protein 2